MNXR108420: pregnenolone,NADPH-hemoprotein reductase:oxygen oxidoreductase (17alpha-hydroxylating)

Reaction: [Reduced NADPH---hemoprotein reductase] (MNXM728239) + pregnenolone (MNXM735193) + O2 (MNXM735438) = [Oxidized NADPH---hemoprotein reductase] (MNXM729103) + 17alpha-hydroxypregnenolone (MNXM730460) + H2O (WATER)
Not balanced or not checked.
Compounds:
- [Reduced NADPH---hemoprotein reductase] (MNXM728239; keggC:C03024)
- pregnenolone (MNXM735193; chebi:16581), C21H32O2, charge 0, SMILES CC(=O)[C@H]1CC[C@H]2[C@@H]3CC=C4C[C@@H](O)CC[C@]4(C)[C@H]3CC[C@]12C
- O2 (MNXM735438; chebi:15379), O2, charge 0, SMILES O=O
- [Oxidized NADPH---hemoprotein reductase] (MNXM729103; keggC:C03161)
- 17alpha-hydroxypregnenolone (MNXM730460; chebi:28750), C21H32O3, charge 0, SMILES CC(=O)[C@@]1(O)CC[C@H]2[C@@H]3CC=C4C[C@@H](O)CC[C@]4(C)[C@H]3CC[C@@]21C
- H2O (WATER; mnx:WATER), H2O, charge 0, SMILES [H]O[H]
EC numbers: 1.14.14.19 (steroid 17alpha-monooxygenase)

The same reaction in each source database:
- KEGG R03783 (pregnenolone,NADPH-hemoprotein reductase:oxygen oxidoreductase (17alpha-hydroxylating)): Pregnenolone + [Reduced NADPH---hemoprotein reductase] + Oxygen <=> 17alpha-Hydroxypregnenolone + [Oxidized NADPH---hemoprotein reductase] + H2O
